FIG4 (SGD:S000005269)
Organism: Saccharomyces cerevisiae S288C
Type: Gene Ontology causal activity model

Annotated activities:
- FIG4 acts in phosphatidylinositol dephosphorylation [PMID 14528018]
- FIG4 has phosphatidylinositol-3,5-bisphosphate 5-phosphatase activity [PMID 14528018]
Other statements:
- FIG4 (located in fungal-type vacuole membrane) [PMID 14528018]
- FIG4 (located in nuclear periphery) [PMID 25817432]
- FIG4 (part of PAS complex) [PMID 19037259]